Compound: Loroglossol
KEGG compound C10267

Properties:
Formula: C16H16O3
Exact mass: 256.1099
Mol weight: 256.30

Classification:
Phytochemical compounds > Shikimate / acetate-malonate pathway derived compounds > Stilbenoids > Dihydrophenanthrenes

Cross-references:
CAS: 41060-06-4
PubChem: 12453
KNApSAcK: C00002888
NIKKAJI: J17.666D
